Caption: TH action and its regulation by TH transporters and deiodinases. T3 binds the TR/RXR heterodimer attached to a TRE in the regulatory region of TH-responsive genes. The ability of TR/RXR to affect gene transcription is modulated by coactivators/corepressors (CoA/CoR) and factors regulating intracellular TH availability, TH transporters (THT) and TH deiodinases. As the first step in the regulation of TH action, D2 activates T4 by converting it to T3. Type 3 deiodinase (D3) catalyses the inactivating pathway by degrading T3 and converting T4 to the inactive reverse T3. The expression of the two main deiodinases, D2 and D3, varies according to cell type.
Paper: A Transgenic Mouse Model for Detection of Tissue-Specific Thyroid Hormone Action. Petra Mohácsik, et al. Endocrinology. 2018 Feb;159(2):1159-1171. PMC6283413, F6
Pathway figure: TH action and its regulation by TH transporters and deiodinases
